Regulon: LexA regulon
Species: Ralstonia solanacearum GMI1000
Database: RegPrecise 3
Biological process: SOS response
Effector: DNA damage
Regulator family: LexA
Regulator locus tag: RSc1304
Regulog: LexA - Ralstonia
Regulator type: Transcription factor
Regulation mode: repressor
Size: 8 genes in 5 operons
Method: comparative genomics reconstruction; positions are relative to the first gene's start codon

Regulated operons:
- imuA-imuB-dnaE2. Site: TACTGTATATCCATACAGTA at -159 (score 6.2). Genes: imuA (RS01909): Predicted RecA/RadA recombinase; imuB (RS01908): DNA polymerase-like protein PA0670; dnaE2 (RSp0800): macromolecule metabolism; macromolecule synthesis, modification; dna - replication, repair, restr./modif..
- recA-recX. Site: CACTGGTTTTTTATACAGTA at -180 (score 5.5). Genes: recA (RSc0551): Recombinase A; recX (RSc0552): Regulatory protein RecX.
- lexA. Sites: CACTGTATAAAATCACAGCA at -44 (score 5.3); ACCTGTTCAAATATACAGTG at -25 (score 5.4). Genes: lexA (RSc1304): SOS-response repressor and protease LexA (EC 3.4.21.88).
- BPSS1334. Sites: GCCTGTATATATTTACAGTG at -44 (score 5.9); CAGTGTACGTATATACAGTC at -29 (score 5.2). Genes: BPSS1334 (RS00884): Conserved hypothetical protein.
- uvrD. Site: TGCTGTATATTTATACAGTT at -39 (score 6). Genes: uvrD (RS05321): ATP-dependent DNA helicase II.
